Regulon: HpdR regulon
Species: Sinorhizobium meliloti 1021
Database: CollecTF
Regulator gene: Q92LT2

Activated targets (1):
- SMc03211: site CATGCGCCGATCCTGC at NC_003047.1:3175445-3175460, Beta-gal reporter assay, DNAse footprinting, EMSA, Site directed mutagenesis, PMID 17337579; site CATGCATCGAAACTGC at NC_003047.1:3175485-3175500, Beta-gal reporter assay, DNAse footprinting, EMSA, Site directed mutagenesis, PMID 17337579
